Relations of Homo sapiens MAPKAP1 in PhosphoSitePlus, through Pathway Commons

MAPKAP1 has its phosphorylation controlled by AKT1 [PMID 20736484, 23684622, 24719451, 26235620]; MTOR [PMID 23928304]; PRKCA [PMID 30837283]; PRKDC [PMID 23186163, 23312004, 23911959, 27251275, 34982576].